Organism: Homo sapiens
Source: scConnect, family

Members (9):
AMD1, AZIN2, DDC, GAD1, GAD2, HDC, MLYCD, ODC1, PISD

Category: Decarboxylases